F2-Isoprostanes
Rattus norvegicus, Comparative Toxicogenomics Database, MeSH D028441

Interactions in context:
- acetovanillone inhibits the reaction [POMC protein affects the abundance of F2-Isoprostanes] (PMID 16053986)
- POMC protein results in increased abundance of F2-Isoprostanes (PMID 12872045, 16053986, 17324744)
- Isoflurophate promotes the reaction [XDH protein alternative form results in increased abundance of F2-Isoprostanes] (PMID 9789800)
- XDH protein alternative form results in increased abundance of F2-Isoprostanes (PMID 9789800)

Effects on cell and tissue processes:
- [Taurine affects fatty acid derivative metabolic process] which results in decreased abundance of F2-Isoprostanes, in Muscle, Skeletal (PMID 19423840)
